Pathway figure: JUNB transcriptional regulation of KRT20 via ITGB1 activates PI3K/AKT signaling pathway against fibrosis-induced by renal injury
Paper: JUNB transcriptional regulation of KRT20 via ITGB1 activates PI3K/AKT signaling pathway against fibrosis-induced by renal injury. Haonan Mei, et al. Biol Direct. 2026;21(NA). PMC13255440, F7
Candidate Homo sapiens genes, from OCR of the figure and alias matching: JUNB, KRT20, ITGB1

Caption: JUNB regulates KRT20 to improve renal fibrotic injury by activating the PI3K/AKT signaling pathway via ITGB1
